Relations of Homo sapiens NXPH1 in Comparative Toxicogenomics Database, through Pathway Commons
Gene-to-gene relations here were derived automatically, often by joining two papers through a shared chemical. They need not mean that one gene acts on the other.

NXPH1 is affected by (+)-catechin [PMID 24763279]; CGP 52608 [PMID 28238834]; Resveratrol [PMID 23557933]; S-(1,2-dichlorovinyl)-L-cysteine [PMID 35811015]; aflatoxin B1 [PMID 27153756]; all-trans-retinoic acid [PMID 23724009]; arsenite(3-) [PMID 23974009]; benzo[a]pyrene [PMID 27901495]; carbamazepine [PMID 25979313]; crocidolite asbestos [PMID 29523930]; folic acid [PMID 21867686]; lipopolysaccharide [PMID 35811015]; niclosamide [PMID 36318118]; valproic acid [PMID 25979313].
NXPH1 is in a complex with RORA.